Transcriptome and metabolome analysis of the glutathione metabolic pathway
Comprehensive Analysis of Metabolome and Transcriptome Reveals the Regulatory Network of Coconut Nutrients. Hao Guo, et al. Metabolites. 2023 Jun;13(6). PMC10302879, F3

Transcriptome and metabolome analysis of the glutathione metabolic pathway. The heatmap represents the change in the expression levels of the genes and the accumulation levels of the metabolites. From red to blue or to green, the heatmap indicates the expression levels of genes or the accumulation levels of metabolites ranging from high to low. From left to right, HT, YD, and GD cultivars are shown
